Reaction: 5,10-methylene-tetrahydrosarcinapterin (MNXM12260) + a reduced factor 420 (MNXM5291) = 5-methyltetrahydrosarcinapterin (MNXM38238) + an oxidized factor 420 (MNXM737667)
Not balanced or not checked.

The same reaction in each source database:
- MetaCyc: an oxidized factor 420 + 5-methyl-tetrahydrosarcinapterin <= a reduced factor 420 + 5,10-methylene-tetrahydrosarcinapterin
- ModelSEED: H+ + 5-Methyl-H4SPT + Oxidized-Factor-F420 = 5,10-Methylene-H4SPT + Reduced-Factor-F420

Names: MERMBARK-RXN.c; 5,10-methylenetetrahydromethanopterin reductase
EC numbers: 1.5.98.-; 1.5.98.2 (5,10-methylenetetrahydromethanopterin reductase); 1.5.99.-
Source identifiers: MetaCyc MERMBARK-RXN, ModelSEED rxn20187
MetaNetX MNXR116049
